CEBPZ: pathway-derived functional interactions
Reactome functional interaction network. Organism: Homo sapiens.

- CEBPZ acts on and is inhibited (-) by [activation, inhibition] TP53.